TAR DNA-binding protein 43
KEGG ortholog K23600
Symbol: TARDBP, TDP43

[Pathways]
* mRNA surveillance pathway (map03015)
* Amyotrophic lateral sclerosis (map05014)
* Pathways of neurodegeneration - multiple diseases (map05022)

[Diseases]
* Amyotrophic lateral sclerosis (ALS) (H00058)

[Functional classification]
* KEGG Orthology (KO) > Brite Hierarchies > Protein families: genetic information processing > Messenger RNA biogenesis
* Messenger RNA biogenesis > Eukaryotic type > mRNA processing factors > 3' end processing > Negative regulators of mRNA 3' end processing

[Genes in model organisms]
* Homo sapiens (human): TARDBP
* Mus musculus (house mouse): Tardbp
* Drosophila melanogaster (fruit fly): TBPH, cocoon
* Caenorhabditis elegans (nematode): tdp-1
* Rattus norvegicus (rat): Tardbp
* Danio rerio (zebrafish): tardbpb, tardbpa

[Cross-references]
* GO: 0003730

[References]
* Ou SH et al. Cloning and characterization of a novel cellular protein, TDP-43, that binds to human immunodeficiency virus type 1 TAR DNA sequence motifs. J Virol 69:3584-96 (1995) PMID:7745706
